# BCL3
Type: protein
Organism: Homo sapiens
Identifier: P20749
Protein name: B-cell lymphoma 3 protein

Targets:
1. BCL3 up-regulates NFKB2 (indirect). PMID 16713561
2. BCL3 up-regulates HDAC1 by binding. PMID 15469820
3. BCL3 up-regulates HDAC3 by binding. PMID 15469820
4. BCL3 up-regulates the activity of NFKB1 by binding. PMID 21912613
5. BCL3 up-regulates NFKB2 by binding. PMID 16713561
6. BCL3 increases the expression of MDM2 by transcriptional regulation (indirect). PMID 16384933
7. BCL3 represses the expression of CTCF by transcriptional regulation (indirect). PMID 21912613